Thenoyltrifluoroacetone
Homo sapiens, Comparative Toxicogenomics Database, MeSH D013804

Thenoyltrifluoroacetone results in increased expression of protein:
- BECN1 (PMID 18032788)
- ULK1 (PMID 27629431)

Thenoyltrifluoroacetone results in decreased susceptibility to protein:
- LEP (PMID 11342529)

Interactions in context:
- ATG5 protein affects the susceptibility to Thenoyltrifluoroacetone (PMID 18032788)
- 1,2-Dihydroxybenzene-3,5-Disulfonic Acid Disodium Salt inhibits the reaction [Thenoyltrifluoroacetone results in increased expression of BECN1 protein] (PMID 18032788)
- BECN1 protein affects the susceptibility to Thenoyltrifluoroacetone (PMID 18032788)
- SOD2 protein inhibits the reaction [Thenoyltrifluoroacetone results in increased expression of BECN1 protein] (PMID 18032788)
- [Rotenone co-treated with Thenoyltrifluoroacetone] inhibits the reaction [Oxygen deficiency results in increased expression of BIRC3 mRNA] (PMID 17671207)
- Thenoyltrifluoroacetone inhibits the reaction [Glucose results in increased expression of ICAM1 mRNA] (PMID 16285992)
- Thenoyltrifluoroacetone inhibits the reaction [Glucose results in increased expression of ICAM1 protein] (PMID 16285992)
- Thenoyltrifluoroacetone inhibits the reaction [N-caproylsphingosine results in increased expression of ICAM1 mRNA] (PMID 12952965)
- Thenoyltrifluoroacetone inhibits the reaction [LEP protein results in increased chemical synthesis of Reactive Oxygen Species] (PMID 11342529)
- [Rotenone co-treated with Thenoyltrifluoroacetone] inhibits the reaction [Oxygen deficiency results in increased expression of PDK1 mRNA] (PMID 17671207)
- Thenoyltrifluoroacetone inhibits the reaction [Glucose results in increased expression of PRKCB protein] (PMID 16285992)
- Thenoyltrifluoroacetone inhibits the reaction [Glucose results in increased expression of PRKCB protein alternative form] (PMID 16285992)
- Thenoyltrifluoroacetone inhibits the reaction [Glucose results in increased expression of PRKCD protein] (PMID 16285992)
- Thenoyltrifluoroacetone inhibits the reaction [Glucose results in increased expression of PTGS2 mRNA] (PMID 14514642)
- Thenoyltrifluoroacetone inhibits the reaction [Glucose results in increased expression of PTGS2 protein] (PMID 14514642)
- Thenoyltrifluoroacetone inhibits the reaction [Glucose results in increased expression of SELE mRNA] (PMID 16285992)
- Thenoyltrifluoroacetone inhibits the reaction [Glucose results in increased expression of SELE protein] (PMID 16285992)
- SOD2 protein results in decreased susceptibility to Thenoyltrifluoroacetone (PMID 18032788)
- Thenoyltrifluoroacetone inhibits the reaction [Glucose results in increased expression of VCAM1 mRNA] (PMID 16285992)
- Thenoyltrifluoroacetone inhibits the reaction [Glucose results in increased expression of VCAM1 protein] (PMID 16285992)
- [Rotenone co-treated with Thenoyltrifluoroacetone] inhibits the reaction [Oxygen deficiency results in increased expression of VEGFA mRNA] (PMID 17671207)

Effects on cell and tissue processes:
- Thenoyltrifluoroacetone inhibits the reaction [Glucose results in increased activation of protein kinase C activity], in Human Umbilical Vein Endothelial Cells, Cells, Cultured (PMID 16285992)
- [Thenoyltrifluoroacetone results in increased positive regulation of peptidyl-threonine phosphorylation] which results in increased AMP-activated protein kinase activity, in Lung, Cell Line, Tumor (PMID 27629431)
- Thenoyltrifluoroacetone inhibits the reaction [Glucose results in increased DNA modification], in Human Umbilical Vein Endothelial Cells, Cells, Cultured (PMID 16285992)
- Thenoyltrifluoroacetone inhibits the reaction [Glucose results in increased DNA modification], in Retina, Endothelial Cells (PMID 20524146)
- [Thenoyltrifluoroacetone inhibits the reaction [Glucose results in increased DNA modification]] which results in increased abundance of 8-Hydroxy-2'-Deoxyguanosine, in Human Umbilical Vein Endothelial Cells, Cells, Cultured (PMID 16285992)
- Thenoyltrifluoroacetone inhibits the reaction [[Glucose results in increased DNA modification] which results in increased abundance of 8-Hydroxy-2'-Deoxyguanosine], in Retina, Endothelial Cells (PMID 20524146)
- Thenoyltrifluoroacetone results in increased negative regulation of mitochondrial membrane potential, in HL-60 Cells, Mitochondria (PMID 25163676)
- Thenoyltrifluoroacetone inhibits the reaction [Glucose results in increased peptidyl-tyrosine modification], in Retina, Endothelial Cells (PMID 20524146)
- Thenoyltrifluoroacetone inhibits the reaction [Glucose results in increased positive regulation of cell population proliferation], in Retina, Endothelial Cells (PMID 20524146)
- Thenoyltrifluoroacetone results in increased positive regulation of peptidyl-threonine phosphorylation, in Lung, Cell Line, Tumor (PMID 27629431)
- Thenoyltrifluoroacetone inhibits the reaction [Glucose results in increased positive regulation of reactive oxygen species biosynthetic process], in Retina, Endothelial Cells (PMID 20524146)
- Thenoyltrifluoroacetone results in increased positive regulation of reactive oxygen species biosynthetic process, in HL-60 Cells, Mitochondria (PMID 25163676)
- Thenoyltrifluoroacetone inhibits the reaction [Glucose results in increased positive regulation of vascular endothelial growth factor production], in Retina, Endothelial Cells (PMID 20524146)
